Organism: Homo sapiens
Source: CollecTRI2
Regulator class: candidate transcription cofactor
Content: signed links from curated resources and from text mining of abstracts (ExTRI2); counts in brackets are statements of an increase or a decrease

Activated targets (52):
- BCL2L1 (BCL2 like 1): ExTRI2 (2 up, 0 down); PMID 27693211, 27821551
- NPEPPS (aminopeptidase puromycin sensitive): ExTRI2; PMID 25014244
- EP300 (EP300 lysine acetyltransferase): ExTRI2; PMID 15701643
- CCND1 (cyclin D1): ExTRI2; PMID 27693211, 16925949, 20551310, 21152235
- AR (androgen receptor): ExTRI2 (3 up, 1 down); PMID 20551310, 25014244, 19116244, 35242644
- CXCR4 (C-X-C motif chemokine receptor 4): ExTRI2; PMID 36979893
- SEC61A1 (SEC61 translocon subunit alpha 1): ExTRI2; PMID 27895727
- LDLR (low density lipoprotein receptor): ExTRI2 (3 up, 0 down); PMID 33154164
- MAPK8 (mitogen-activated protein kinase 8): ExTRI2; PMID 22164242
- FOS (Fos proto-oncogene, AP-1 transcription factor subunit): ExTRI2; PMID 20337593
- CCNE1 (cyclin E1): ExTRI2 (4 up, 0 down); PMID 34820505
- ELK1 (ETS transcription factor ELK1): ExTRI2 (2 up, 0 down); PMID 20337593
- EPAS1 (endothelial PAS domain protein 1): ExTRI2; PMID 20026589, 36284084
- KCNK1 (potassium two pore domain channel subfamily K member 1): ExTRI2; PMID 20498050
- BMP4 (bone morphogenetic protein 4): ExTRI2; PMID 28770041
- RXRA (retinoid X receptor alpha): ExTRI2; PMID 24586832
- WNT1 (Wnt family member 1): ExTRI2; PMID 37559577
- RCOR1 (REST corepressor 1): ExTRI2; PMID 29555846
- GADD45A (growth arrest and DNA damage inducible alpha): ExTRI2; PMID 17942393
- INS (insulin): ExTRI2 (4 up, 0 down); PMID 32339440, 26389672, 26389676
- PPP3CA (protein phosphatase 3 catalytic subunit alpha): ExTRI2; PMID 36979893
- ATP2A2 (ATPase sarcoplasmic/endoplasmic reticulum Ca2+ transporting 2): ExTRI2; PMID 36750014
- HIF1A (hypoxia inducible factor 1 subunit alpha): ExTRI2 (8 up, 1 down); PMID 35839862, 26548925, 25082844, 26935971, 28796315, 30622440, 26826302, 17981124 and 4 more
- BCL2 (BCL2 apoptosis regulator): ExTRI2; PMID 28796315
- CDH2 (cadherin 2): ExTRI2 (2 up, 0 down); PMID 28796315, 26695141
- BMPR1B (bone morphogenetic protein receptor type 1B): ExTRI2; PMID 28770041
- DCTN6 (dynactin subunit 6): ExTRI2; PMID 27573572
- VDR (vitamin D receptor): ExTRI2; PMID 24586832
- GRIA1 (glutamate ionotropic receptor AMPA type subunit 1): ExTRI2 (2 up, 0 down); PMID 31629407
- CTNNB1 (catenin beta 1): ExTRI2 (2 up, 0 down); PMID 37559577
- MMP9 (matrix metallopeptidase 9): ExTRI2 (2 up, 0 down); PMID 25816890, 27573572, 22733136, 25217324
- ZEB1 (zinc finger E-box binding homeobox 1): ExTRI2; PMID 26695141
- IL6 (interleukin 6): ExTRI2; PMID 33312380
- CYP24A1 (cytochrome P450 family 24 subfamily A member 1): ExTRI2; PMID 24586832
- STC1 (stanniocalcin 1): ExTRI2 (2 up, 0 down); PMID 34820505
- KDR (kinase insert domain receptor): ExTRI2; PMID 31922962
- USP28 (ubiquitin specific peptidase 28): ExTRI2; PMID 30622440
- JUN (Jun proto-oncogene, AP-1 transcription factor subunit): ExTRI2; PMID 16925949, 15701643, 21152235
- GPX4 (glutathione peroxidase 4): ExTRI2; PMID 38186303
- TBL1XR1 (TBL1X/Y related 1): ExTRI2; PMID 21777810
- FN1 (fibronectin 1): ExTRI2; PMID 26695141
- STAT3 (signal transducer and activator of transcription 3): ExTRI2; PMID 18474224
- SLC2A1 (solute carrier family 2 member 1): ExTRI2; PMID 17981124
- BMPR2 (bone morphogenetic protein receptor type 2): ExTRI2; PMID 28770041
- MYC (MYC proto-oncogene, bHLH transcription factor): ExTRI2 (3 up, 0 down); PMID 30305424, 34049792, 36575317, 34545207
- RAC1 (Rac family small GTPase 1): ExTRI2; PMID 28947497
- CXCL8 (C-X-C motif chemokine ligand 8): ExTRI2; PMID 27489081
- TNF (tumor necrosis factor): ExTRI2 (2 up, 0 down); PMID 33312380, 30797150
- VIM (vimentin): ExTRI2 (3 up, 0 down); PMID 28796315, 28417919
- VEGFA (vascular endothelial growth factor A): ExTRI2 (8 up, 0 down); PMID 20841360, 17981124, 25430449, 26935971, 28796315, 25448415, 27852060, 21122355
- SIRT3 (sirtuin 3): ExTRI2 (4 up, 0 down); PMID 38052275, 31302001, 38064810, 36537765
- GATA1 (GATA binding protein 1): ExTRI2 (2 up, 0 down); PMID 27821551, 20457756

Repressed targets (46):
- IGKV1-27 (immunoglobulin kappa variable 1-27): ExTRI2; PMID 35280420
- CDKN1A (cyclin dependent kinase inhibitor 1A): ExTRI2 (2 up, 2 down); PMID 27573572, 32786121, 21669491, 17942393
- SMAD4 (SMAD family member 4): ExTRI2 (1 up, 2 down); PMID 28417919, 37369969, 35707278
- ESR1 (estrogen receptor 1): ExTRI2 (0 up, 2 down); PMID 31141693
- MMP1 (matrix metallopeptidase 1): ExTRI2; PMID 20079608
- NOS2 (nitric oxide synthase 2): ExTRI2 (0 up, 2 down); PMID 19323834, 26499079
- XBP1 (X-box binding protein 1): ExTRI2 (1 up, 1 down); PMID 22370484, 27895727
- CCL5 (C-C motif chemokine ligand 5): ExTRI2; PMID 26596471
- TJP1 (tight junction protein 1): ExTRI2; PMID 26695141
- IRF8 (interferon regulatory factor 8): ExTRI2; PMID 22942423
- STAT1 (signal transducer and activator of transcription 1): ExTRI2 (1 up, 1 down); PMID 36417976, 23043228
- TCF21 (transcription factor 21): ExTRI2; PMID 27028856
- TOM1 (target of myb1 membrane trafficking protein): ExTRI2 (1 up, 1 down); PMID 37137262
- BBC3 (BCL2 binding component 3): ExTRI2; PMID 25411797
- SOCS2 (suppressor of cytokine signaling 2): ExTRI2; PMID 34312374
- IL2 (interleukin 2): ExTRI2 (1 up, 1 down); PMID 35186948, 30797150
- CDH1 (cadherin 1): ExTRI2 (2 up, 4 down); PMID 25816890, 28417919, 28796315, 26695141
- METTL3 (methyltransferase 3, N6-adenosine-methyltransferase complex catalytic subunit): ExTRI2; PMID 29506078
- RIPK1 (receptor interacting serine/threonine kinase 1): ExTRI2 (0 up, 2 down); PMID 36414671
- SCN9A (sodium voltage-gated channel alpha subunit 9): ExTRI2 (1 up, 4 down); PMID 37862053, 23836888
- AKT1 (AKT serine/threonine kinase 1): ExTRI2; PMID 23884910
- PMAIP1 (phorbol-12-myristate-13-acetate-induced protein 1): ExTRI2; PMID 25411797
- CDKN2A (cyclin dependent kinase inhibitor 2A): ExTRI2 (1 up, 2 down); PMID 27659494, 21669491
- SMAD2 (SMAD family member 2): ExTRI2 (1 up, 1 down); PMID 29128362
- TRPV1 (transient receptor potential cation channel subfamily V member 1): ExTRI2; PMID 29670121
- ABCB1 (ATP binding cassette subfamily B member 1): ExTRI2 (0 up, 2 down); PMID 26757559, 21122355
- BAX (BCL2 associated X, apoptosis regulator): ExTRI2 (0 up, 2 down); PMID 25411797, 28796315
- CFL1 (cofilin 1): ExTRI2; PMID 37709794
- FOXA2 (forkhead box A2): ExTRI2 (0 up, 2 down); PMID 37914145
- CDKN1B (cyclin dependent kinase inhibitor 1B): ExTRI2; PMID 21669491
- SUMO1 (small ubiquitin like modifier 1): ExTRI2 (1 up, 2 down); PMID 30387808, 23326329, 31796536, 38186303
- PAX6 (paired box 6): ExTRI2; PMID 32826860
- ACSL4 (acyl-CoA synthetase long chain family member 4): ExTRI2; PMID 38186303
- MYLIP (myosin regulatory light chain interacting protein): ExTRI2; PMID 33154164
- IL23A (interleukin 23 subunit alpha): ExTRI2; PMID 21669491
- RUNX1 (RUNX family transcription factor 1): ExTRI2 (0 up, 2 down); PMID 37890757
- PPARG (peroxisome proliferator activated receptor gamma): ExTRI2 (2 up, 3 down); PMID 24942744, 34035184
- POU5F1 (POU class 5 homeobox 1): ExTRI2 (0 up, 2 down); PMID 23002208
- PIN1 (peptidylprolyl cis/trans isomerase, NIMA-interacting 1): ExTRI2; PMID 28411196, 23633483, 33533323
- PPARGC1A (PPARG coactivator 1 alpha): ExTRI2 (1 up, 1 down); PMID 27626674, 25446185, 23152500
- RB1 (RB transcriptional corepressor 1): ExTRI2; PMID 38011671
- N4BP1 (NEDD4 binding protein 1): ExTRI2; PMID 20233849
- IGF2BP2 (insulin like growth factor 2 mRNA binding protein 2): ExTRI2; PMID 34345216
- TP53 (tumor protein p53): ExTRI2 (0 up, 2 down); PMID 32786121, 25411797
- PTPN11 (protein tyrosine phosphatase non-receptor type 11): ExTRI2; PMID 25823821
- SIRT1 (sirtuin 1): ExTRI2; PMID 37866458

Targets with no sign in the literature, given a positive sign by the database's default rules (22):
- AXIN1 (axin 1): ExTRI2; PMID 37029301
- KLF15 (KLF transcription factor 15): ExTRI2; PMID 29472234
- HIPK2 (homeodomain interacting protein kinase 2): ExTRI2; PMID 16253240
- ARG2 (arginase 2): ExTRI2; PMID 29472234
- MMP2 (matrix metallopeptidase 2): ExTRI2; PMID 25816890, 22733136
- EPO (erythropoietin): ExTRI2; PMID 17981124
- SAP130 (Sin3A associated protein 130): ExTRI2; PMID 34276383
- TGFBR2 (transforming growth factor beta receptor 2): ExTRI2; PMID 30797150
- MCL1 (MCL1 apoptosis regulator, BCL2 family member): ExTRI2; PMID 21122355
- NUP153 (nucleoporin 153): ExTRI2; PMID 34276383
- UBE2T (ubiquitin conjugating enzyme E2 T): ExTRI2; PMID 31969492
- PIAS4 (protein inhibitor of activated STAT 4): ExTRI2; PMID 33189785
- SCARA3 (scavenger receptor class A member 3): ExTRI2; PMID 29705808
- GRM7 (glutamate metabotropic receptor 7): ExTRI2; PMID 26631532
- PML (PML nuclear body scaffold): ExTRI2; PMID 27507651
- ERBB2 (erb-b2 receptor tyrosine kinase 2): ExTRI2; PMID 30732133
- BHLHE41 (basic helix-loop-helix family member e41): ExTRI2; PMID 24942744
- STAT5A (signal transducer and activator of transcription 5A): ExTRI2; PMID 22284677
- NUP98 (nucleoporin 98 and 96 precursor): ExTRI2; PMID 34276383
- ARC (activity regulated cytoskeleton associated protein): ExTRI2; PMID 22582390
- NCOA3 (nuclear receptor coactivator 3): ExTRI2; PMID 36209257
- ABCB4 (ATP binding cassette subfamily B member 4): ExTRI2; PMID 21122355

Regulator: SENP1 (SUMO specific peptidase 1)
